MNXR144706: isopentadecanoyl-UDP-glucosyltransferase (diglucosyl)

Reaction: UDP + Diglucosyl-1,2 diisopentadecanoylglycerol = UDP-alpha-D-glucose + Monoglucosyl-1,2 diisopentadecanoylglycerol
Not balanced or not checked.

The same reaction in each source database:
- ModelSEED rxn10277 (isopentadecanoyl-UDP-glucosyltransferase (diglucosyl)): UDP-glucose + Monoglucosyl-1,2 diisopentadecanoylglycerol = UDP + Diglucosyl-1,2 diisopentadecanoylglycerol
